Validated transcriptional targets of AP1 family members Fra1 and Fra2
Source: NCI Pathway Interaction Database, through Pathway Commons. Organism: Homo sapiens.
The pairs below are inferred automatically from reactions and complexes. Any citations are for those, not for the pair itself.

Relations between its molecules:
ATF4 controls expression of BGLAP [PMID 19995753, 20837772].
Each of EP300, SP1 controls expression of IVL [PMID 7759510, 15790882, 17882273].
FOSL1 controls expression of CCL2 [PMID 10918580]; CCNA2 [PMID 12052899, 12121977, 17347653]; CCND1 [PMID 15143165, 17496887]; CDKN2A [PMID 15688012]; CXCL8 [PMID 15256456, 31639410]; DCN [PMID 8798756]; DMTF1 [PMID 15601844]; HMOX1 [PMID 18331200]; IL6 [PMID 19687301, 19966854, 20386569]; ITGB4 [PMID 19923172]; IVL [PMID 7759510, 15790882, 17882273]; MGP [PMID 11425864, 15229648, 19419315, 20392257]; MMP1 [PMID 14519134, 15291758, 15608675, 15688012]; MMP2 [PMID 19289495, 20353950, 20398633]; MMP9 [PMID 16554298, 20392257]; NOS3 [PMID 20371606]; PLAUR [PMID 9819396, 17001307, 17510314, 19716794]; PLAU [PMID 1923525, 9409785, 15558021, 19716794]; THBD [PMID 20472895].
FOSL2 controls expression of BGLAP, COL1A2 [PMID 19995753, 20837772]; CCNA2, CCND1 [PMID 12052899]; FOSL1 [PMID 18435914]; GJA1 [PMID 10421804, 15618352]; LAMA3 [PMID 9651314]; LIF [PMID 18548006].
JUN controls expression of CCL2 [PMID 10918580, 18443042]; CCNA2 [PMID 12052899, 17347653]; CCND1 [PMID 7559524, 8134134, 9710644, 9878062, 10201372, 10318916 and 20 more]; CDKN2A [PMID 15688012]; COL1A2 [PMID 19995753, 20837772]; CXCL8 [PMID 7510691, 15256456, 16197369, 16809637, 16846747]; DCN [PMID 8798756]; DMTF1 [PMID 15601844]; FOSL1 [PMID 9155033, 12773579, 17082637, 18435914]; GJA1 [PMID 10421804, 12064606, 15618352]; IL6 [PMID 19687301, 19966854, 20386569]; LIF [PMID 18548006]; MGP [PMID 11425864, 15229648, 19419315, 20392257]; MMP1 [PMID 2169351, 2169352, 2169353, 8366145, 8754832, 8837781 and 6 more]; MMP2 [PMID 16474180, 20353950, 20398633]; MMP9 [PMID 16554298, 19371443, 20392257, 27829220]; PLAUR [PMID 9819396, 17001307, 17510314, 19716794]; PLAU [PMID 1923525, 7624151, 9409785, 9671463, 10454570, 15558021 and 4 more]; THBD [PMID 20472895].
JUNB controls expression of CCNA2 [PMID 12121977, 17347653]; CDKN2A [PMID 10856241, 15688012]; COL1A2 [PMID 19561194, 19995753, 20837772]; DMTF1 [PMID 15601844]; GJA1 [PMID 10421804, 15618352]; ITGB4 [PMID 19923172]; IVL [PMID 7759510, 15790882, 17882273]; MGP [PMID 11425864, 15229648, 19419315, 20392257]; MMP2 [PMID 19289495, 20398633]; NOS3 [PMID 20371606].
JUND controls expression of CCNA2 [PMID 9511728, 17347653]; CDKN2A [PMID 15688012]; CXCL8 [PMID 15256456, 17036053]; IVL [PMID 7759510, 15790882, 17882273]; LAMA3 [PMID 9651314]; MMP1 [PMID 14519134, 15291758, 15608675, 15688012].
TXLNG controls expression of MGP [PMID 11425864, 15229648, 19419315, 20392257]; MMP9 [PMID 16554298, 20392257].
USF2 controls expression of HMOX1 [PMID 18331200].
Found in complexes with one another: EP300, FOSL1, JUNB, JUND, SP1.
Found in complexes with one another: FOSL1, JUNB, NFATC1.
Found in complexes with one another: FOSL1, JUNB, NFATC2.
Found in complexes with one another: FOSL1, JUNB, NFATC3.
Found in complexes with one another: FOSL1, JUN [PMID 11094261].
Found in complexes with one another: FOSL1, TXLNG.
Found in complexes with one another: FOSL1, USF2.
Found in complexes with one another: FOSL2, JUNB, JUND.
Found in complexes with one another: ATF4, FOSL2.
Found in complexes with one another: FOSL2, JUN [PMID 11094261].

Genes (37): ATF4, BGLAP, CCL2, CCNA2, CCND1, CDKN2A, COL1A2, CXCL8, DCN, DMTF1, EP300, FOSL1, FOSL2, GJA1, HMOX1, IL6, ITGB4, IVL, JUN, JUNB, JUND, LAMA3, LIF, MGP, MMP1, MMP2, MMP9, NFATC1, NFATC2, NFATC3, NOS3, PLAU, PLAUR, SP1, THBD, TXLNG, USF2